Relations of Homo sapiens ARHGEF9 in NCI Pathway Interaction Database, through Pathway Commons
Pathway Commons derived these pairs by rule from the database's reactions. Any PMIDs belong to those reactions, and may not test the pair.

ARHGEF9 changes the state of CDC42 [PMID 1429634, 1439791, 1956381, 7479768, 7721814, 7753201 and 119 more].